L-arginine biosynthesis in Nitratidesulfovibrio vulgaris (strain DP4) (Desulfovibrio vulgaris)

Class: Amino-acid biosynthesis

Sub-pathway: N(2)-acetyl-L-ornithine from L-glutamate
Step 2 of 4: Acetylglutamate kinase, gene argB (Dvul_1613), UniProt A1VDW4, EC 2.7.2.8
  N-acetyl-L-glutamate + ATP = N-acetyl-L-glutamyl 5-phosphate + ADP [RHEA:14629]
  Location: Cytoplasm
  Evidence for the pathway: by sequence model

Sub-pathway: carbamoyl phosphate from bicarbonate
Step 1 of 1: Carbamoyl phosphate synthase small chain, gene carA (Dvul_0268), UniProt A1VA26, EC 6.3.5.5
  hydrogencarbonate + L-glutamine + 2 ATP + H2O = carbamoyl phosphate + L-glutamate + 2 ADP + phosphate + 2 H(+) [RHEA:18633]
  L-glutamine + H2O = L-glutamate + NH4(+) [RHEA:15889]
  Evidence for the pathway: by sequence model

Sub-pathway: L-arginine from L-ornithine and carbamoyl phosphate
Step 1 of 3: Ornithine carbamoyltransferase, gene argF (Dvul_1899), UniProt A1VEP9, EC 2.1.3.3
  carbamoyl phosphate + L-ornithine = L-citrulline + phosphate + H(+) [RHEA:19513]
  Location: Cytoplasm
  Evidence for the pathway: by sequence model
Step 2 of 3: Argininosuccinate synthase, gene argG (Dvul_1900), UniProt A1VEQ0, EC 6.3.4.5
  L-citrulline + L-aspartate + ATP = 2-(N(omega)-L-arginino)succinate + AMP + diphosphate + H(+) [RHEA:10932]
  Location: Cytoplasm
  Evidence for the pathway: by sequence model
Step 3 of 3: Argininosuccinate lyase, gene argH (Dvul_1901), UniProt A1VEQ1, EC 4.3.2.1
  2-(N(omega)-L-arginino)succinate = fumarate + L-arginine [RHEA:24020]
  Location: Cytoplasm
  Evidence for the pathway: by sequence model
